5,6,7,8-tetrahydrosarcinapterin biosynthesis in Methanocaldococcus jannaschii (strain ATCC 43067 / DSM 2661 / JAL-1 / JCM 10045 / NBRC 100440) (Methanococcus jannaschii)

Class: Cofactor biosynthesis

Member: Tetrahydromethanopterin:alpha-L-glutamate ligase, gene mptN (MJ0620), UniProt Q58037, EC 6.3.2.33
  5,6,7,8-tetrahydromethanopterin + L-glutamate + ATP = 5,6,7,8-tetrahydrosarcinapterin + ADP + phosphate + H(+) [RHEA:30567] PMID:12909715
  Cofactors: Mg(2+), Mn(2+)
